Organism: Homo sapiens

Receptors in cell-cell communication lists:
- NECTIN2 (Nectin-2): listed by CellChatDB (via LIANA), CellPhoneDB (via LIANA), Cellinker (via LIANA), LIANA consensus, NicheNet v1, NicheNet v2, OmniPath ligrecextra, connectomeDB2020; plasma membrane ligand; predicted; PMID 19815499, 1313846, 21982860, 28515320, 27978489, 24987108
- PVR (Poliovirus receptor): listed by CellChatDB (via LIANA), Cellinker (via LIANA), ConnectomeDB2025, LIANA consensus, NicheNet v1, NicheNet v2, connectomeDB2020; plasma membrane ligand; predicted; PMID 19815499, 19011627
- NECTIN3 (Nectin-3): listed by NicheNet v1, NicheNet v2; most lists have ligand and receptor the other way round; predicted
- NECTIN4 (Nectin-4): listed by NicheNet v1, NicheNet v2; most lists have ligand and receptor the other way round; predicted
- CD226 (CD226 antigen): listed by NicheNet v1; predicted
- RECK (Reversion-inducing cysteine-rich protein with Kazal motifs): listed by NicheNet v2
- SIRPA (Tyrosine-protein phosphatase non-receptor type substrate 1): listed by NicheNet v2

Ligand: TIGIT
Protein name: T-cell immunoreceptor with Ig and ITIM domains